Pathway: biotin biosynthesis
Organism: Rhodopseudomonas palustris (strain BisB5)

Class: Cofactor biosynthesis

Sub-pathway: biotin from 7,8-diaminononanoate
Step 1 of 2: ATP-dependent dethiobiotin synthetase BioD, gene bioD (RPD_4239), UniProt Q130N3, EC 6.3.3.3
  (7R,8S)-7,8-diammoniononanoate + CO2 + ATP = (4R,5S)-dethiobiotin + ADP + phosphate + 3 H(+) [RHEA:15805]
  Cofactors: Mg(2+)
  Location: Cytoplasm
  Evidence for the pathway: by sequence model
Step 2 of 2: Biotin synthase, gene bioB (RPD_2111), UniProt Q138Z3, EC 2.8.1.6
  (4R,5S)-dethiobiotin + (sulfur carrier)-SH + 2 reduced [2Fe-2S]-[ferredoxin] + 2 S-adenosyl-L-methionine = (sulfur carrier)-H + biotin + 2 5'-deoxyadenosine + 2 L-methionine + 2 oxidized [2Fe-2S]-[ferredoxin] [RHEA:22060]
  Cofactors: [4Fe-4S] cluster, [2Fe-2S] cluster
  Function: Catalyzes the conversion of dethiobiotin (DTB) to biotin by the insertion of a sulfur atom into dethiobiotin via a radical-based mechanism.
  Evidence for the pathway: by sequence model
